MNXR149083: trans tetradec-2-enoyl-[acp] reductase

Reaction: NADH + H(+) + O-(S-2E-tetradecenoylpantetheine-4'-phosphoryl)-L-serine residue = O-(S-tetradecanoylpantetheine-4'-phosphoryl)-L-serine residue + NAD(+)
Mass and charge balanced.
EC numbers: 1.3.1.9 (enoyl-[acyl-carrier-protein] reductase (NADH))

The same reaction in each source database:
- MetaCyc RXN-9662 (trans tetradec-2-enoyl-[acp] reductase): a myristoyl-[acp] + NAD+ <= a (2E)-tetradec-2-enoyl-[acp] + NADH + H+
